Xanthine dehydrogenase FAD-binding subunit (xdhB, PA1523)

Organism: Pseudomonas aeruginosa PAO1
General function: Involved in flavin adenine dinucleotide binding
Specific function: Presumed to be a dehydrogenase, but possibly an oxidase. Participates in limited purine salvage (requires aspartate) but does not support aerobic growth on purines as the sole carbon source (purine catabolism)

Metabolites
Hydrogen ion; Hypoxanthine; NAD; NADH; Uric acid; Water; Xanthine

Gene Ontology
Function: adenyl nucleotide binding; binding; catalytic activity; FAD or FADH2 binding; nucleoside binding; oxidoreductase activity; purine nucleoside binding
Process: metabolic process; oxidation reduction